Ortholog: dihydrofolate synthase / folylpolyglutamate synthase
KEGG ortholog K22099
Symbol: folC2
EC: 6.3.2.12, 6.3.2.17

[Reactions catalysed]
ATP + Tetrahydrofolate + L-Glutamate <=> ADP + Orthophosphate + THF-L-glutamate (R00942)
ATP + Dihydropteroate + L-Glutamate <=> ADP + Orthophosphate + Dihydrofolate (R02237)
ATP + THF-polyglutamate(n) + L-Glutamate <=> ADP + Orthophosphate + THF-polyglutamate(n+1) (R04241)

[Pathways]
Folate biosynthesis (map00790)
Metabolic pathways (map01100)
Biosynthesis of cofactors (map01240)

[Modules]
Tetrahydrofolate biosynthesis, mediated by ribA and trpF, GTP => THF (M00840)

[Functional classification]
Enzymes > 6. Ligases > 6.3  Forming carbon-nitrogen bonds > 6.3.2  Acid-D-amino-acid ligases (peptide synthases) > 6.3.2.12  dihydrofolate synthase
Enzymes > 6. Ligases > 6.3  Forming carbon-nitrogen bonds > 6.3.2  Acid-D-amino-acid ligases (peptide synthases) > 6.3.2.17  tetrahydrofolate synthase

[Cross-references]
COG: COG1478
GO: 0008841 0004326

[References]
Adams NE et al. Promiscuous and adaptable enzymes fill "holes" in the tetrahydrofolate pathway in Chlamydia species. MBio 5:e01378-14 (2014) doi:10.1128/mBio.01378-14
Stephens RS et al. Genome sequence of an obligate intracellular pathogen of humans: Chlamydia trachomatis. Science 282:754-9 (1998) PMID:9784136
